Dichlorvos
Alburnus tarichi, Comparative Toxicogenomics Database, MeSH D004006

Effects on cell and tissue processes:
- Dichlorvos results in decreased glutathione transferase activity, in Liver (PMID 30015991)
